chemokine receptor ccr
Organism: Homo sapiens
Source: CellPhoneDB, functional category of intercellular communication
Parent category: receptor

Members (10):
- CCR1, CCR10, CCR2, CCR3, CCR4, CCR5, CCR6, CCR7, CCR8, CCR9